Reactions of EC class 1.3.2 outside named pathways (BKMS-react)

- L-galactonolactone dehydrogenase (EC 1.3.2.3): L-galactono-1,4-lactone + 4 ferricytochrome c = L-dehydroascorbate + 4 ferrocytochrome c + 4 H+
   note: natural substrates, protein
   ids: BRENDA BS442440
- L-galactonolactone dehydrogenase (EC 1.3.2.3): 2 Cytochrome c + L-Galactono-1,4-lactone <=> L-Ascorbate + 2 Reduced cytochrome c
   note: natural substrates
   ids: SABIO-RK 12189; BRENDA BS397585
- L-galactonolactone dehydrogenase (EC 1.3.2.3): L-galactono-1,4-lactone + oxidized c-type cytochrome = dehydroascorbate + reduced c-type cytochrome + H+
   note: natural substrates, generic, protein
   ids: MetaCyc RXN-13183